OptFlux repository model iNF518: Transport
Organism: Lactococcus lactis
90 reactions and 70 genes.

reaction | equation | compartment | EC | gene rule | PMID
2 hydroxy 3 methylbutanoate transport | 2 hydroxy 3 methyl butanoate [cytoplasm] + H [cytoplasm] -> 2 hydroxy 3 methyl butanoate [extracellular] + H [extracellular] | several | - | - | -
2 hydroxy 3 methylpentanoate transport | 2 hydroxy 3 methyl pentanoate [cytoplasm] + H [cytoplasm] -> 2 hydroxy 3 methyl pentanoate [extracellular] + H [extracellular] | several | - | - | -
L 2 hydroxycaproate transport | L 2 hydroxyisocaproate [cytoplasm] + H [cytoplasm] -> L 2 hydroxyisocaproate [extracellular] + H [extracellular] | several | - | - | -
L 2 hydroxyisocaproate transport H symport | L 2 hydroxyisocaproate [cytoplasm] + H [cytoplasm] <-> L 2 hydroxyisocaproate [extracellular] + H [extracellular] | several | - | - | -
3 methylbutanal transport | 3_methylbutanal [cytoplasm] <-> 3_methylbutanal [extracellular] | several | - | - | -
3 methylbutanoic acid transport H symport | 3 methylbutanoic acid [cytoplasm] + H [cytoplasm] <-> 3 methylbutanoic acid [extracellular] + H [extracellular] | several | - | - | -
acetaldehyde reversible transport | Acetaldehyde [extracellular] <-> Acetaldehyde [cytoplasm] | several | - | - | -
N acetylgalactosamine PTS | N Acetyl D galactosamine [extracellular] + Phosphoenolpyruvate [cytoplasm] -> N acetylgalactosamine 6 phosphate [cytoplasm] + Pyruvate [cytoplasm] | several | - | llmg_0126 and llmg_0127 | -
L alanine transaminase | 2_Oxoglutarate + L_Alanine <-> L_Glutamate + Pyruvate | cytoplasm | 2.6.1.2 | llmg_0171 | -
pyruvate reversible transport via proton symport | H [extracellular] + Pyruvate [extracellular] <-> H [cytoplasm] + Pyruvate [cytoplasm] | several | - | - | -
N Acetyl D glucosamine transport via PEPPyr PTS | N Acetyl D glucosamine [extracellular] + Phosphoenolpyruvate [cytoplasm] -> N Acetyl D glucosamine 6 phosphate [cytoplasm] + Pyruvate [cytoplasm] | several | - | (llmg_0126 and llmg_0127) or (llmg_0126 and llmg_0127) | -
R acetoin diffusion | R Acetoin [extracellular] <-> R Acetoin [cytoplasm] | several | - | - | -
acetate transport inout via proton symport | Acetate [extracellular] + H [extracellular] <-> Acetate [cytoplasm] + H [cytoplasm] | several | - | - | -
adenine transport via proton symport reversible | Adenine [extracellular] + H [extracellular] <-> Adenine [cytoplasm] + H [cytoplasm] | several | - | - | -
2 Aminoethyl phosphonate AEP transport via ABC system | 2 Aminoethyl phosphonate [extracellular] + ATP [cytoplasm] + H2O [cytoplasm] -> 2 Aminoethyl phosphonate [cytoplasm] + ADP [cytoplasm] + H [cytoplasm] + Phosphate [cytoplasm] | several | - | (llmg_0313 and llmg_0312 and llmg_0315) or (llmg_0313 and llmg_0312 and llmg_0314) | -
R R butanediol transport inout via diffusion reversible | R R 2 3 Butanediol [cytoplasm] <-> R R 2 3 Butanediol [extracellular] | several | - | - | -
benzaldehyde transport | Benzaldehyde [cytoplasm] <-> Benzaldehyde [extracellular] | several | - | - | -
cellobiose transport via PEPPyr PTS | cellobiose [extracellular] + Phosphoenolpyruvate [cytoplasm] -> 6 Phospho beta D glucosyl 1 4 D glucose [cytoplasm] + Pyruvate [cytoplasm] | several | - | ((llmg_0437 and llmg_0438 and llmg_0440) and llmg_0126 and llmg_0127) or (llmg_0126 and llmg_0127) | -
choline transport via ABC system | ATP [cytoplasm] + Choline [extracellular] + H2O [cytoplasm] -> ADP [cytoplasm] + Choline [cytoplasm] + H [cytoplasm] + Phosphate [cytoplasm] | several | - | llmg_1699 and llmg_1700 | -
citrate transport in via proton symport | Citrate [extracellular] + H [extracellular] -> Citrate [cytoplasm] + H [cytoplasm] | several | - | - | - Closed in the default model.
CO2 transport out via diffusion | CO2 [extracellular] <-> CO2 [cytoplasm] | several | - | - | -
Dihydroxyacetone transport via facilitated diffusion | Dihydroxyacetone [extracellular] <-> Dihydroxyacetone [cytoplasm] | several | - | - | -
diacetyl diffusion | Diacetyl [cytoplasm] <-> Diacetyl [extracellular] | several | - | - | -
deoxyribose transport in via proton symporter | Deoxyribose [extracellular] + H [extracellular] -> Deoxyribose [cytoplasm] + H [cytoplasm] | several | - | - | -
ethanol transport inout via diffusion | Ethanol [extracellular] <-> Ethanol [cytoplasm] | several | - | - | -
ferrichrome transport via ABC system | ATP [cytoplasm] + Fe3 [extracellular] + H2O [cytoplasm] -> ADP [cytoplasm] + Fe3 [cytoplasm] + H [cytoplasm] + Phosphate [cytoplasm] | several | - | llmg_0346 and llmg_0347 and llmg_0348 and llmg_0349 | -
iron II transport via ABC system | ATP [cytoplasm] + Fe2 [extracellular] + H2O [cytoplasm] -> ADP [cytoplasm] + Fe2 [cytoplasm] + H [cytoplasm] + Phosphate [cytoplasm] | several | - | llmg_0199 | -
folate transport via proton simport | Folate [extracellular] + H [extracellular] <-> Folate [cytoplasm] + H [cytoplasm] | several | - | - | -
formate transport in via proton symport | Formate [extracellular] + H [extracellular] <-> Formate [cytoplasm] + H [cytoplasm] | several | - | - | -
D fructose transport via PEPPyr PTS | D_Fructose [extracellular] + Phosphoenolpyruvate [cytoplasm] -> D Fructose 1 phosphate [cytoplasm] + Pyruvate [cytoplasm] | several | - | (llmg_1568 and llmg_0126 and llmg_0127) or ((llmg_0728 or llmg_0729 or llmg_0727) and llmg_0126 and llmg_0127) | -
4 aminobutyrate transport inout via proton symport | 4_Aminobutanoate [extracellular] + H [extracellular] <-> 4_Aminobutanoate [cytoplasm] + H [cytoplasm] | several | - | - | -
D galactose transport in via proton symport | D_Galactose [extracellular] + H [extracellular] -> D_Galactose [cytoplasm] + H [cytoplasm] | several | - | llmg_2237 | -
Glycoaldehydye reversible transport | Glycolaldehyde [extracellular] <-> Glycolaldehyde [cytoplasm] | several | - | - | -
D gluconate transport via proton symport reversible | D_Gluconate [extracellular] + H [extracellular] <-> D_Gluconate [cytoplasm] + H [cytoplasm] | several | - | llmg_2467 | -
D glucose transport via PEPPyr PTS | D_Glucose [extracellular] + Phosphoenolpyruvate [cytoplasm] -> D Glucose 6 phosphate [cytoplasm] + Pyruvate [cytoplasm] | several | - | (llmg_0728 or llmg_0729 or llmg_0727) and llmg_0126 and llmg_0127 | -
L glutamine transport via ABC system | ATP [cytoplasm] + L_Glutamine [extracellular] + H2O [cytoplasm] -> ADP [cytoplasm] + L_Glutamine [cytoplasm] + H [cytoplasm] + Phosphate [cytoplasm] | several | 3.6.3.21 | llmg_1942 and llmg_1943 | -
L glutamate transport via ABC system | ATP [cytoplasm] + L_Glutamate [extracellular] + H2O [cytoplasm] -> ADP [cytoplasm] + L_Glutamate [cytoplasm] + H [cytoplasm] + Phosphate [cytoplasm] | several | 3.6.3.21 | llmg_1979 and llmg_1978 | -
glycine betaine transport via ABC system | ATP [cytoplasm] + Glycine_betaine [extracellular] + H2O [cytoplasm] -> ADP [cytoplasm] + Glycine_betaine [cytoplasm] + H [cytoplasm] + Phosphate [cytoplasm] | several | - | (llmg_1699 and llmg_1700) or (llmg_1048 and llmg_1049) | -
Glycerol 3 phosphate phosphate antiporter | sn Glycerol 3 phosphate [extracellular] + Phosphate [cytoplasm] -> sn Glycerol 3 phosphate [cytoplasm] + Phosphate [extracellular] | several | - | llmg_0523 | -
glycerol transport via uniport facilitated diffusion | Glycerol [extracellular] -> Glycerol [cytoplasm] | several | - | llmg_1097 or llmg_0870 or llmg_2327 | -
glycine transport in via proton symport | Glycine [extracellular] + H [extracellular] -> Glycine [cytoplasm] + H [cytoplasm] | several | - | - | -
glycine transport inout via proton symport | Glycine [extracellular] + H [extracellular] <-> Glycine [cytoplasm] + H [cytoplasm] | several | - | llmg_0375 or llmg_0376 | -
guanine transport in via proton symport | Guanine [extracellular] + H [extracellular] -> Guanine [cytoplasm] + H [cytoplasm] | several | - | llmg_1913 | -
H2O transport via diffusion | H2O [extracellular] <-> H2O [cytoplasm] | several | - | - | -
h2s transport via diffusion | Hydrogen_sulfide [cytoplasm] <-> Hydrogen_sulfide [extracellular] | several | - | - | -
L histidine transport in via proton symport | H [extracellular] + L_Histidine [extracellular] -> H [cytoplasm] + L_Histidine [cytoplasm] | several | - | - | -
hypoxanthine transport in via proton symport | H [extracellular] + Hypoxanthine [extracellular] -> H [cytoplasm] + Hypoxanthine [cytoplasm] | several | - | llmg_1913 | -
L isoeucine transport inout via proton symport | H [extracellular] + L_Isoleucine [extracellular] <-> H [cytoplasm] + L_Isoleucine [cytoplasm] | several | - | llmg_0650 | -
inosine transport in via proton symport reversible | H [extracellular] + Inosine [extracellular] <-> H [cytoplasm] + Inosine [cytoplasm] | several | - | - | -
lactose transport inout via proton symport | H [extracellular] + Lactose [extracellular] <-> H [cytoplasm] + Lactose [cytoplasm] | several | - | - | -
L leucine transport inout via proton symport | H [extracellular] + L_Leucine [extracellular] <-> H [cytoplasm] + L_Leucine [cytoplasm] | several | - | llmg_0650 | -
L lysine transport inout via proton symport | H [extracellular] + L_Lysine [extracellular] <-> H [cytoplasm] + L_Lysine [cytoplasm] | several | - | llmg_2477 or llmg_0386 | -
L lactate reversible transport via proton symport | H [extracellular] + L_Lactate [extracellular] <-> H [cytoplasm] + L_Lactate [cytoplasm] | several | - | - | -
L malate transport in via proton symport | H [extracellular] + L_Malate [extracellular] -> H [cytoplasm] + L_Malate [cytoplasm] | several | - | llmg_1637 | -
D mannose transport via PEPPyr PTS | D_Mannose [extracellular] + Phosphoenolpyruvate [cytoplasm] -> D Mannose 6 phosphate [cytoplasm] + Pyruvate [cytoplasm] | several | - | (llmg_0728 or llmg_0729 or llmg_0727) and llmg_0126 and llmg_0127 | -
D methionine transport via ABC system | ATP [cytoplasm] + H2O [cytoplasm] + D_Methionine [extracellular] -> ADP [cytoplasm] + H [cytoplasm] + D_Methionine [cytoplasm] + Phosphate [cytoplasm] | several | - | (llmg_0342 and llmg_0341 and llmg_0338) or (llmg_0342 and llmg_0341 and llmg_0335) or (llmg_0342 and llmg_0341 and llmg_0336) or (llmg_0342 and llmg_0341 and llmg_0340) | -
L methionine transport in via proton symport | H [extracellular] + L_Methionine [extracellular] -> H [cytoplasm] + L_Methionine [cytoplasm] | several | - | - | -
mannitol transport via PEPPyr PTS | D_Mannitol [extracellular] + Phosphoenolpyruvate [cytoplasm] -> D Mannitol 1 phosphate [cytoplasm] + Pyruvate [cytoplasm] | several | - | (llmg_0022 and llmg_0024) and llmg_0126 and llmg_0127 | -
manganese transport via ABC system | ATP [cytoplasm] + H2O [cytoplasm] + Mn2 [extracellular] -> ADP [cytoplasm] + H [cytoplasm] + Mn2 [cytoplasm] + Phosphate [cytoplasm] | several | 3.6.3.35 | llmg_1136 and llmg_1137 and llmg_1138 | -
Nicotinic acid uptake | Nicotinate [extracellular] -> Nicotinate [cytoplasm] | several | - | - | -
ammonia transport via diffusion | Ammonium [extracellular] <-> Ammonium [cytoplasm] | several | - | llmg_0910 | -
O2 transport in via diffusion | O2 [extracellular] <-> O2 [cytoplasm] | several | - | - | - Closed in the default model.
Orotic acid transport inout via proton symporter | H [extracellular] + Orotate [extracellular] <-> H [cytoplasm] + Orotate [cytoplasm] | several | - | - | -
para aminobenzoic acid transport | 4_Aminobenzoate [extracellular] <-> 4_Aminobenzoate [cytoplasm] | several | - | - | -
phenylacetaldehyde transport | Phenylacetaldehyde [cytoplasm] <-> Phenylacetaldehyde [extracellular] | several | - | - | -
phenylethylalcohol transport | Phenylethyl_alcohol [cytoplasm] <-> Phenylethyl_alcohol [extracellular] | several | - | - | -
L phenylalanine transport inout via proton symport | H [extracellular] + L_Phenylalanine [extracellular] <-> H [cytoplasm] + L_Phenylalanine [cytoplasm] | several | - | - | -
phosphate transport via ABC system | ATP [cytoplasm] + H2O [cytoplasm] + Phosphate [extracellular] -> ADP [cytoplasm] + H [cytoplasm] + 2 Phosphate [cytoplasm] | several | 3.6.3.27 | llmg_1896 and llmg_1897 and llmg_1898 and llmg_1899 and llmg_1900 and llmg_1901 | -
putrescine transport via ABC system | ATP [cytoplasm] + H2O [cytoplasm] + Putrescine [extracellular] -> ADP [cytoplasm] + H [cytoplasm] + Phosphate [cytoplasm] + Putrescine [cytoplasm] | several | 3.6.3.31 | llmg_1328 and llmg_1327 and llmg_1326 and llmg_1325 | -
riboflavin transport in via proton symport | H [extracellular] + Riboflavin [extracellular] -> H [cytoplasm] + Riboflavin [cytoplasm] | several | - | - | -
D ribose transport via ABC system | ATP [cytoplasm] + H2O [cytoplasm] + D_Ribose [extracellular] -> ADP [cytoplasm] + H [cytoplasm] + Phosphate [cytoplasm] + D_Ribose [cytoplasm] | several | 3.6.3.17 | llmg_0787 and llmg_0788 and llmg_0789 | -
ribose transport in via proton symporter | H [extracellular] + D_Ribose [extracellular] -> H [cytoplasm] + D_Ribose [cytoplasm] | several | - | - | -
D sorbitol transport via PEPPyr PTS | Phosphoenolpyruvate [cytoplasm] + D_Sorbitol [extracellular] -> Pyruvate [cytoplasm] + D Sorbitol 6 phosphate [cytoplasm] | several | - | llmg_0126 and llmg_0127 | -
D serine transport inout via proton symport | H [extracellular] + D_Serine [extracellular] <-> H [cytoplasm] + D_Serine [cytoplasm] | several | - | llmg_0375 or llmg_0376 | -
L serine transport inout via proton symport | H [extracellular] + L_Serine [extracellular] <-> H [cytoplasm] + L_Serine [cytoplasm] | several | - | - | -
sulfate transport in via proton symport | H [extracellular] + Sulfate [extracellular] -> H [cytoplasm] + Sulfate [cytoplasm] | several | - | llmg_0063 | -
succinate transporter inout via proton symport | H [extracellular] + Succinate [extracellular] <-> H [cytoplasm] + Succinate [cytoplasm] | several | - | - | -
sucrose transport via PEPPyr PTS | Phosphoenolpyruvate [cytoplasm] + Sucrose [extracellular] -> Pyruvate [cytoplasm] + Sucrose 6 phosphate [cytoplasm] | several | - | (llmg_0126 and llmg_0127) or (llmg_1426 and llmg_0126 and llmg_0127) | -
thymidine transport in via proton symport | H [extracellular] + Thymidine [extracellular] -> H [cytoplasm] + Thymidine [cytoplasm] | several | - | - | -
thiamine transport via ABC system | ATP [cytoplasm] + H2O [cytoplasm] + Thiamin [extracellular] -> ADP [cytoplasm] + H [cytoplasm] + Phosphate [cytoplasm] + Thiamin [cytoplasm] | several | - | - | -
L threonine transport in via proton symport | H [extracellular] + L_Threonine [extracellular] -> H [cytoplasm] + L_Threonine [cytoplasm] | several | - | - | -
L threonine transport inout via proton symporter | H [extracellular] + L_Threonine [extracellular] <-> H [cytoplasm] + L_Threonine [cytoplasm] | several | - | - | -
trehalose transport via PEPPyr PTS | Phosphoenolpyruvate [cytoplasm] + Trehalose [extracellular] -> Pyruvate [cytoplasm] + alpha alpha Trehalose 6 phosphate [cytoplasm] | several | 2.7.1.69 | llmg_0454 and llmg_0126 and llmg_0127 | -
L tryptophan transport inout via proton symport | H [extracellular] + L_Tryptophan [extracellular] <-> H [cytoplasm] + L_Tryptophan [cytoplasm] | several | - | - | -
L tyrosine transport inout via proton symport | H [extracellular] + L_Tyrosine [extracellular] <-> H [cytoplasm] + L_Tyrosine [cytoplasm] | several | - | - | -
uracil transport in via proton symport | H [extracellular] + Uracil [extracellular] -> H [cytoplasm] + Uracil [cytoplasm] | several | - | llmg_0891 | -
L valine transport inout via proton symport | H [extracellular] + L_Valine [extracellular] <-> H [cytoplasm] + L_Valine [cytoplasm] | several | - | llmg_0650 | -
xanthine transport in via proton symport | H [extracellular] + Xanthine [extracellular] -> H [cytoplasm] + Xanthine [cytoplasm] | several | - | llmg_1345 | -
L proline transport via ABC system | ATP [cytoplasm] + H2O [cytoplasm] + L_Proline [extracellular] -> ADP [cytoplasm] + H [cytoplasm] + Phosphate [cytoplasm] + L_Proline [cytoplasm] | several | - | llmg_1048 and llmg_1049 | -
L proline transport out via proton antiport | H [extracellular] + L_Proline [cytoplasm] -> H [cytoplasm] + L_Proline [extracellular] | several | - | - | -

Genes: llmg_0126, llmg_0127, llmg_0313, llmg_0312, llmg_0315, llmg_0314, llmg_0171, llmg_0437, llmg_0438, llmg_0440, llmg_1699, llmg_1700, llmg_0346, llmg_0347, llmg_0348, llmg_0349, llmg_0199, llmg_1568, llmg_0728, llmg_0729, llmg_0727, llmg_2237, llmg_2467, llmg_1942, llmg_1943, llmg_1979, llmg_1978, llmg_1048, llmg_1049, llmg_0523, llmg_1097, llmg_0870, llmg_2327, llmg_0375, llmg_0376, llmg_1913, llmg_0650, llmg_2477, llmg_0386, llmg_1637, llmg_0342, llmg_0341, llmg_0338, llmg_0335, llmg_0336, llmg_0340, llmg_0022, llmg_0024, llmg_1136, llmg_1137, llmg_1138, llmg_0910, llmg_1896, llmg_1897, llmg_1898, llmg_1899, llmg_1900, llmg_1901, llmg_1328, llmg_1327, llmg_1326, llmg_1325, llmg_0787, llmg_0788, llmg_0789, llmg_0063, llmg_1426, llmg_0454, llmg_0891, llmg_1345